shbg (ZFIN:ZDB-GENE-030131-1324)
GO-CAM causal activity model. Organism: Danio rerio.

Annotated activities:
- shbg has androgen binding [PMID 18483148]
- shbg has steroid binding [PMID 18725242]